Mazumdar2008 - Genome-scale metabolic network of Porphyromonas gingivalis (iVM679) (BioModels MODEL1507180038): Reactions with no subsystem (part 2 of 3)
Organism: Porphyromonas gingivalis
524 reactions.

- adphep-DD + core lps PG1 + 3 gdpfuc + 2 uacgam + udpg + 2 udpgal -> adp + 3 gdp + lps_PG1 + 5 udp in the cytoplasm. Formation for LPS from Core oligosaccharide-Lipid A and O-chain, no gene assigned.
- adphep-DD + core lps PG2 + 3 gdpfuc + 2 uacgam + udpg + 2 udpgal -> adp + 3 gdp + lps_PG2 + 5 udp in the cytoplasm. Formation for LPS from Core oligosaccharide-Lipid A and O-chain, no gene assigned.
- pep + uacgam -> pi + uaccg in the cytoplasm. UDP-N-acetylglucosamine 1-carboxyvinyltransferase (EC 2.5.1.7), no gene assigned.
- h + nadph + uaccg -> nadp + uamr in the cytoplasm. UDP-N-acetylenolpyruvoylglucosamine reductase (EC 1.3.1.98), no gene assigned.
- uacgam -> uacmam in the cytoplasm. UDP-N-acetylglucosamine 2-epimerase, no gene assigned.
- 2 accoa <-> aacoa + coa in the cytoplasm. acetyl-CoA C-acetyltransferase (EC 2.3.1.9), no gene assigned.
- acac + succoa <-> aacoa + succ in the cytoplasm. 3-oxoacid CoA-transferase (Succinyl-CoA: acetoacetate) (EC 2.8.3.5), no gene assigned.
- 3hbcoa + nadp <-> aacoa + h + nadph in the cytoplasm. (S)-3-Hydroxybutanoyl-CoA:NADP+ oxidoreductase, no gene assigned.
- 3hbcoa + nadp <-> aacoa + h + nadph in the cytoplasm. (S)-3-Hydroxybutanoyl-CoA:NADP+ oxidoreductase, no gene assigned.
- accoa + glx + h2o -> coa + h + mal-L in the cytoplasm. malate synthase (EC 2.3.3.9), no gene assigned.
- mal-L + nad <-> co2 + nadh + pyr in the cytoplasm. malic enzyme (EC 1.1.1.38, 1.1.1.39), no gene assigned.
- oaa <-> co2 + pyr in the cytoplasm. Oxaloacetate decarboxylase, no gene assigned.
- aspsa + pyr -> 23dhdp + 2 h2o + h in the cytoplasm. dihydrodipicolinate synthase, no gene assigned.
- 23dhdp + h + nadph -> nadp + thdp in the cytoplasm. dihydrodipicolinate reductase (NADPH) (EC 1.3.1.26), no gene assigned.
- h2o + succoa + thdp -> coa + sl2a6o in the cytoplasm. tetrahydrodipicolinate succinylase (EC 2.3.1.117), no gene assigned.
- atp + h2o + pyr -> amp + 2 h + pep + pi in the cytoplasm. phosphoenolpyruvate synthase (EC 2.7.9.2), no gene assigned.
- 2pg <-> h2o + pep in the cytoplasm. enolase (EC 4.2.1.11), no gene assigned.
- atp + pi + pyr <-> amp + pep + ppi in the cytoplasm. ATP:pyruvate,orthophosphate phosphotransferase, no gene assigned.
- kdo8p + pi <-> ara5p + h2o + pep in the cytoplasm. 2-Dehydro-3-deoxy-D-octonate-8-phosphate, no gene assigned.
- ru5p-D <-> ara5p in the cytoplasm. arabinose-5-phosphate isomerase (EC 5.3.1.13), no gene assigned.
- h + pyr -> acald + co2 in the cytoplasm. pyruvate decarboxylase (EC 4.1.1.1), no gene assigned.
- g3p + h + pyr -> co2 + dxyl5p in the cytoplasm. 1-deoxy-D-xylulose 5-phosphate synthase (EC 2.2.1.7), no gene assigned.
- dxyl5p + h + nadph -> 2me4p + nadp in the cytoplasm. 1-deoxy-D-xylulose reductoisomerase (EC 1.1.1.267), no gene assigned.
- 2me4p + ctp + h -> 4c2me + ppi in the cytoplasm. 2-C-methyl-D-erythritol 4-phosphate cytidylyltransferase (EC 2.7.7.60), no gene assigned.
- 4c2me + atp -> 2p4c2me + adp + h in the cytoplasm. 4-(cytidine 5'-diphospho)-2-C-methyl-D-erythritol kinase (EC 2.7.1.148), no gene assigned.
- 2p4c2me -> 2mecdp + cmp in the cytoplasm. 2-C-methyl-D-erythritol 2,4-cyclodiphosphate synthase (EC 4.6.1.12), no gene assigned.
- 2mecdp + h -> h2mb4p + h2o in the cytoplasm. 2C-methyl-D-erythritol 2,4 cyclodiphosphate dehydratase, no gene assigned.
- h2mb4p + h + nadh -> h2o + ipdp + nad in the cytoplasm. 1-hydroxy-2-methyl-2-(E)-butenyl 4-diphosphate reductase (ipdp) (EC 1.17.1.2), no gene assigned.
- grdp + ipdp -> frdp + ppi in the cytoplasm. geranyltranstransferase (EC 2.5.1.10), no gene assigned.
- frdp + 5 ipdp -> octdp + 5 ppi in the cytoplasm. Octaprenyl pyrophosphate synthase (EC 2.5.1.90), no gene assigned.
- dhna + octdp -> 2dmmq6 + co2 + h + ppi in the cytoplasm. 1,4-dihydroxy-2-naphthoate octaprenyltransferase, no gene assigned.
- 2dmmq6 + amet -> ahcys + h + mqn6 in the cytoplasm. S-adenosylmethione, no gene assigned.
- 2 amet + pre6 <-> 2 ahcys + co2 + pre8 in the cytoplasm. S-Adenosyl-L-methionine:1-precorrin-6Y C5,15-methyltransferase, no gene assigned.
- amet + pre3 <-> ahcys + pre4 in the cytoplasm. S-Adenosyl-L-methionine:precorrin-3B C17-methyltransferase, no gene assigned.
- amet + pre4 <-> ahcys + pre5 in the cytoplasm. S-adenosyl-L-methionine:precorrin-4 C11 methyltransferase, no gene assigned.
- amet + copre2 <-> ahcys + copre3 in the cytoplasm. S-adenosyl-L-methionine:cobalt-factor-II C20-methyltransferase, no gene assigned.
- amet + copre3 <-> ahcys + copre4 in the cytoplasm. precorrin-3B C17-methyltransferase, no gene assigned.
- amet + copre4 <-> ahcys + copre5a in the cytoplasm. cobalt-precorrin-4 methyltransferase, no gene assigned.
- 2 amet + codhpre6 <-> 2 ahcys + co2 + copre8 in the cytoplasm. precorrin-6Y C5,15-methyltransferase (decarboxylating), no gene assigned.
- copre8 <-> cobya in the cytoplasm. precorrin-8X methylmutase, no gene assigned.
- pre8 <-> hgb in the cytoplasm. Precorrin 8X 11,12-methylmutase, no gene assigned.
- fadh2 + mqn6 -> fad + mql6 in the cytoplasm. fadox, no gene assigned.
- dmpp + ipdp -> grdp + ppi in the cytoplasm. dimethylallyltranstransferase (EC 2.5.1.1), no gene assigned.
- h2mb4p + h + nadph <-> h2o + ipdp + nadp in the cytoplasm. isopentenyl-diphosphate:NAD(P)+ oxidoreductase, no gene assigned.
- 7 ipdp + ttc-ggdp <-> dtpcud + 7 ppi in the cytoplasm. di-trans,poly-cis-Decaprenyl-diphosphate:isopentenyl-diphosphate, no gene assigned.
- dtpcdd + ipdp <-> dtpcud + ppi in the cytoplasm. di-trans,poly-cis-decaprenyl-diphosphate:isopentenyl-diphosphate, no gene assigned.
- h2mb4p + h + nadh -> dmpp + h2o + nad in the cytoplasm. 1-hydroxy-2-methyl-2-(E)-butenyl 4-diphosphate reductase (dmpp) (EC 1.17.1.2), no gene assigned.
- dmpp + h2o + nadp <-> h2mb4p + h + nadph in the cytoplasm. dimethyallyl diphosphate:NADP+ oxidoreductase, no gene assigned.
- 2me4p + ctp <-> 4c2me + ppi in the cytoplasm. CTP: 2-C-Methyl-D-erythritol 4-phosphate cytidylyltransferase, no gene assigned.
- 2me4p + nadp <-> dxyl5p + h + nadph in the cytoplasm. 1-Deoxy-D-xylulose-5-phosphate isomeroreductase, no gene assigned.
- dg3p + pyr <-> co2 + dxyl5p in the cytoplasm. 1-Deoxy-D-xylulose-5-phosphate pyruvate-lyase (carboxylating), no gene assigned.
- copre2 + dxyl5p <-> 2 h2o + pdx5p + pi in the cytoplasm. pyridoxine 5'-phosphate synthase, no gene assigned.
- o2 + pdx5p <-> h2o2 + pydx5p in the cytoplasm. pyridoxine 5'-phosphate oxidase, no gene assigned.
- coa + nad + pyr <-> accoa + co2 + nadh in the cytoplasm. pyruvate:NAD+ 2-oxidoreductase (CoA-acetylating), no gene assigned.
- accoa + hom-L <-> achms + coa in the cytoplasm. homoserine O-trans-acetylase (EC 2.3.1.31), no gene assigned.
- accoa + spmd -> N1aspmd + coa + h in the cytoplasm. Spermidine acetyltransferase (EC 2.3.1.57), no gene assigned.
- accoa + spmd -> coa + h + n8aspmd in the cytoplasm. Spermidine acetyltransferase (N8) (EC 2.3.1.57, 2.6.1.29), no gene assigned.
- fum + h2o <-> mal-L in the cytoplasm. fumarase (EC 4.2.1.2), no gene assigned.
- mal-L + nadp -> co2 + nadph + pyr in the cytoplasm. malic enzyme (NADP) (EC 1.1.1.40), no gene assigned.
- mal-L + nad <-> h + nadh + oaa in the cytoplasm. malate dehydrogenase (EC 1.1.1.299, 1.1.1.37), no gene assigned.
- atp + oaa -> adp + co2 + pep in the cytoplasm. phosphoenolpyruvate carboxykinase (EC 4.1.1.49), no gene assigned.
- asp-L + h2o + o2 <-> h2o2 + nh3 + oaa in the cytoplasm. L-Aspartic acid:oxygen oxidoreductase (deaminating), no gene assigned.
- fmnh2 + nadp -> fmn + h + nadph in the cytoplasm. NAD(P)H-flavin oxidoreductase, no gene assigned.
- atp + fmn + h -> fad + ppi in the cytoplasm. FMN adenylyltransferase (EC 2.7.7.2), no gene assigned.
- 5forthf + glu-L <-> forglu + thf in the cytoplasm. 5-Formiminotetrahydrofolate:L-glutamate N-formiminotransferase, no gene assigned.
- 4izp + h2o <-> forglu + h in the cytoplasm. 4-imidazolone-5-propanoate amidohydrolase, no gene assigned.
- 5fthf + glu-L <-> nflglut + thf in the cytoplasm. 5-Formyltetrahydrofolate:L-glutamate N-formiminotransferase, no gene assigned.
- alpro + thf <-> dhlpro + mlthf + nh3 in the cytoplasm. S-aminomethyldihydrolipoylprotein:(6S)-tetrahydrofolate, no gene assigned.
- dhlpro + nad <-> h + lpro + nadh in the cytoplasm. dihydrolipoylprotein:NAD+ oxidoreductase, no gene assigned.
- gly + lpro <-> alpro + co2 in the cytoplasm. glycine:lipoylprotein oxidoreductase (decarboxylating and, no gene assigned.
- mlthf + nadp <-> methf + nadph in the cytoplasm. methylenetetrahydrofolate dehydrogenase (NADP) (EC 1.5.1.5), no gene assigned.
- 5fthf <-> h2o + methf in the cytoplasm. S-Aminomethyldihydrolipoylprotein:(6S)-tetrahydrofolate, no gene assigned.
- glu-L + imacp -> akg + hisp in the cytoplasm. histidinol-phosphate transaminase (EC 2.6.1.9), no gene assigned.
- akg + coa + fdxox + h -> co2 + fdxrd + succoa in the cytoplasm. ferredoxin oxidoreductase, no gene assigned.
- fdxrd + nadp -> fdxox + h + nadph in the cytoplasm. frdo (EC 1.18.1.2), no gene assigned.
- co2 + fdxrd + succoa <-> akg + coa + fdxox in the cytoplasm. 2-oxoglutarate:ferredoxin oxidoreductase (decarboxylating), no gene assigned.
- akg + h + thmpp -> co2 + ssaltpp in the cytoplasm. 2-oxoglutarate decarboxylase (EC 4.1.1.71), no gene assigned.
- ichor + ssaltpp -> 2shchc + pyr + thmpp in the cytoplasm. 2-succinyl-6-hydroxy-2,4-cyclohexadiene 1-carboxylate synthase, no gene assigned.
- 2shchc -> h2o + sucbz in the cytoplasm. O-succinylbenzoate-CoA synthase (EC 4.2.1.113), no gene assigned.
- atp + coa + sucbz -> amp + ppi + sbzcoa in the cytoplasm. o-succinylbenzoate-CoA ligase (EC 6.2.1.26), no gene assigned.
- sbzcoa -> coa + dhna in the cytoplasm. naphthoate synthase (EC 4.1.3.36), no gene assigned.
- atp + thmmp <-> adp + thmpp in the cytoplasm. thiamine-phosphate kinase, no gene assigned.
- akg + gln-L + h + nadph -> 2 glu-L + nadp in the cytoplasm. glutamate synthase (NADPH) (EC 1.4.1.13), no gene assigned.
- gthrd + h2o <-> cgly + glu-L in the cytoplasm. glutathione hydralase (periplasmic), no gene assigned.
- coa + fdxox + indpyr <-> co2 + fdxrd + indaccoa in the cytoplasm. 3-(indol-3-yl)pyruvate:ferredoxin oxidoreductase, no gene assigned.
- nadh + succoa <-> coa + nad + sucsal in the cytoplasm. Succoa to Succinate-semialdehyde, no gene assigned.
- nadph + sucsal <-> 4hb + nadp in the cytoplasm. Succinate semialdehyde to 4hb, no gene assigned.
- succoa <-> mmcoa-S in the cytoplasm. Methylmalonyly-Coa Mutase, no gene assigned.
- h + mmcoa-S -> co2 + ppcoa in the cytoplasm. Methylmalonyl-CoA decarboxylase (EC 4.1.1.41, 4.1.1.9), no gene assigned.
- 2obut + coa + nad <-> co2 + nadh + ppcoa in the cytoplasm. OBUTCOA, no gene assigned.
- succoa -> mmcoa-R in the cytoplasm. Methylmalonyl-CoA mutase (EC 5.4.99.2), no gene assigned.
- gln-L + h2o -> glu-L + nh4 in the cytoplasm. glutaminase (EC 1.4.1.13, 1.4.7.1, 3.5.1.2), no gene assigned.
- gln-L + h2o + prpp -> glu-L + ppi + pram in the cytoplasm. glutamine phosphoribosyldiphosphate amidotransferase (EC 2.4.2.14), no gene assigned.
- 2 atp + gln-L + h2o + hco3 -> 2 adp + cbp + glu-L + 2 h + pi in the cytoplasm. carbamoyl-phosphate synthase (glutamine-hydrolysing) (EC 6.3.5.5), no gene assigned.
- cbp + orn -> citr-L + h + pi in the cytoplasm. ornithine carbamoyltransferase, irreversible, no gene assigned.
- arg-L <-> citr-L + nh3 in the cytoplasm. ARGDAMIN, no gene assigned.
- citr-L + pi <-> orn in the cytoplasm. ARCA, no gene assigned.
- asp-L + cbp -> cbasp + h + pi in the cytoplasm. aspartate carbamoyltransferase (EC 2.1.3.2), no gene assigned.
- dhor-S + h2o <-> cbasp + h in the cytoplasm. dihydroorotase (EC 3.5.2.3), no gene assigned.
- atp + gln-L + trnagln -> amp + glntrna + ppi in the cytoplasm. Glutaminyl-tRNA synthetase (EC 6.1.1.18), no gene assigned.
- gmp + h2o -> gsn + pi in the cytoplasm. 5'-nucleotidase (GMP) (EC 3.1.3.5), no gene assigned.
- adocbl + gmp <-> agdpcbi + rdmbzi in the cytoplasm. Adenosylcobalamin 5'-phosphate synthase, no gene assigned.
- adocbip + gtp <-> agdpcbi + ppi in the cytoplasm. Adenosyl cobinamide phosphate guanyltransferase, no gene assigned.
- h2o + xmp -> pi + xtsn in the cytoplasm. 5'-nucleotidase (XMP) (EC 3.1.3.5), no gene assigned.
- pi + xtsn <-> r1p + xan in the cytoplasm. purine-nucleoside phosphorylase (Xanthosine) (EC 2.4.2.-, 2.4.2.1), no gene assigned.
- r1p <-> r5p in the cytoplasm. phosphopentomutase (EC 5.4.2, 5.4.2.2, 5.4.2.7), no gene assigned.
- r5p <-> ru5p-D in the cytoplasm. ribose-5-phosphate isomerase (EC 5.3.1.6), no gene assigned.
- ru5p-D <-> xu5p-D in the cytoplasm. ribulose 5-phosphate 3-epimerase (EC 5.1.3.1), no gene assigned.
- ru5p-D -> db4p + for + h in the cytoplasm. 3,4-Dihydroxy-2-butanone-4-phosphate synthase (EC 4.1.99.12), no gene assigned.
- 4r5au + db4p -> dmlz + 2 h2o + pi in the cytoplasm. riboflavin synthase (EC 2.5.1.78, 2.5.1.9), no gene assigned.
- 2 dmlz -> 4r5au + ribflv in the cytoplasm. riboflavin synthase (EC 2.5.1.9), no gene assigned.
- flmp + h2o <-> for + metp in the cytoplasm. Formyl-L-methionyl peptide amidohydrolase, no gene assigned.
- atp + r5p <-> amp + h + prpp in the cytoplasm. phosphoribosylpyrophosphate synthetase (EC 2.7.6.1), no gene assigned.
- prpp + ura -> ppi + ump in the cytoplasm. uracil phosphoribosyltransferase (EC 2.4.2.9), no gene assigned.
- prpp + xan -> ppi + xmp in the cytoplasm. xanthine phosphoribosyltransferase (EC 2.4.2.22, 2.4.2.8), no gene assigned.
- atp + h2o + nac + prpp -> adp + nicrnt + pi + ppi in the cytoplasm. nicotinic acid mononucleotide pyrophosphorylase (EC 6.3.4.21), no gene assigned.
- dmbzid + nicrnt <-> 5prdmbz + nac in the cytoplasm. Nicotinate-nucleotide:dimethylbenzimidazole, no gene assigned.
- ins + pi <-> hxan + r1p in the cytoplasm. purine-nucleoside phosphorylase (Inosine) (EC 2.4.2.1, 2.4.2.15), no gene assigned.
- adn + pi <-> ade + r1p in the cytoplasm. purine-nucleoside phosphorylase (Adenosine) (EC 2.4.2.1), no gene assigned.
- h2o + imp -> ins + pi in the cytoplasm. 5'-nucleotidase (IMP) (EC 3.1.3.5, 3.1.3.99), no gene assigned.
- dgsn + pi <-> 2dr1p + gua in the cytoplasm. purine-nucleoside phosphorylase (Deoxyguanosine) (EC 2.4.2.1, 2.4.2.4), no gene assigned.
- duri + pi <-> 2dr1p + ura in the cytoplasm. deoxyuridine phosphorylase (EC 2.4.2.1, 2.4.2.2, 2.4.2.3), no gene assigned.
- ala-L + h + pmcoa <-> 8aonn + co2 + coa in the cytoplasm. 8-amino-7-oxononanoate synthase (EC 2.3.1.47), no gene assigned.
- 8aonn + amet <-> amob + dann in the cytoplasm. adenosylmethionine-8-amino-7-oxononanoate transaminase (EC 2.6.1.62), no gene assigned.
- atp + co2 + dann <-> adp + dtbt + 3 h + pi in the cytoplasm. dethiobiotin synthase, no gene assigned.
- dtbt + s <-> btn + 2 h in the cytoplasm. biotin synthase (EC 2.8.1.6), no gene assigned.
- ala-L + h2o + nad -> h + nadh + nh4 + pyr in the cytoplasm. L-alanine dehydrogenase (EC 1.4.1.1), no gene assigned.
- ala-L <-> ala-D in the cytoplasm. alanine racemase (EC 5.1.1.1), no gene assigned.
- 2 ala-D + atp <-> adp + alaala + h + pi in the cytoplasm. D-alanine-D-alanine ligase (reversible) (EC 6.3.2.4), no gene assigned.
- ala-L + atp + trnaala -> alatrna + amp + ppi in the cytoplasm. Alanyl-tRNA synthetase (EC 6.1.1.7), no gene assigned.
- atp + cys-L + trnacys -> amp + cystrna + ppi in the cytoplasm. Cysteinyl-tRNA synthetase (EC 6.1.1.15, 6.1.1.16), no gene assigned.
- h2o + pser-L -> pi + ser-L in the cytoplasm. phosphoserine phosphatase (L-serine) (EC 3.1.3.3), no gene assigned.
- indole + ser-L -> h2o + trp-L in the cytoplasm. tryptophan synthase (indole) (EC 4.2.1.122, 4.2.1.20), no gene assigned.
- atp + trnatrp + trp-L -> amp + ppi + trptrna in the cytoplasm. Tryptophanyl-tRNA synthetase (EC 6.1.1.2), no gene assigned.
- ser-L -> nh4 + pyr in the cytoplasm. L-serine deaminase (EC 4.3.1.15, 4.3.1.17, 4.3.1.19), no gene assigned.
- 3ig3p + ser-L -> g3p + h2o + trp-L in the cytoplasm. tryptophan synthase (indoleglycerol phosphate) (EC 4.2.1.20), no gene assigned.
- cdpdag_HP + ser-L <-> cmp + h + ps_HP in the cytoplasm. Phosphatidylserine synthase Hp specific (EC 2.7.8.8), no gene assigned.
- h + ps_HP -> co2 + pe_HP in the cytoplasm. Phosphatidylserine decarboxylase Hp specific (EC 4.1.1.65), no gene assigned.
- atp + ser-L + trnaser -> amp + ppi + sertrna in the cytoplasm. Seryl-tRNA synthetase (EC 6.1.1.11), no gene assigned.
- glyc3p + nadp <-> dhap + h + nadph in the cytoplasm. glycerol-3-phosphate dehydrogenase (NADP) (EC 1.1.1.94), no gene assigned.
- f1p <-> dhap + glyald in the cytoplasm. D-Fructose 1-phosphate D-glyceraldehyde-3-phosphate-lyase (EC 4.1.2.13), no gene assigned.
- chor -> pphn in the cytoplasm. chorismate mutase (EC 5.4.99.5), no gene assigned.
- h + pphn -> co2 + h2o + phpyr in the cytoplasm. prephenate dehydratase (EC 4.2.1.51, 4.2.1.91), no gene assigned.
- nad + pphn -> 34hpp + co2 + nadh in the cytoplasm. prephenate dehydrogenase (EC 1.3.1.12), no gene assigned.
- chor + nh4 -> 4adcho + h2o in the cytoplasm. pabb (EC 2.6.1.85), no gene assigned.
- 4adcho -> 4abz + h + pyr in the cytoplasm. 4-aminobenzoate synthase (EC 4.1.3.38), no gene assigned.
- 2ahhmd + 4abz -> dhpt + ppi in the cytoplasm. dihydropteroate synthase (EC 2.5.1.15), no gene assigned.
- 2ahhmp + 4abz -> dhpt + h2o in the cytoplasm. dihydropteroate synthase, no gene assigned.
- chor -> ichor in the cytoplasm. Isochorismate Synthase, no gene assigned.
- f6p + ppi <-> fdp + pi in the cytoplasm. Pyrophosphate:D-fructose-6-phosphate 1-phosphotransferase, no gene assigned.
- fdp + h2o -> f6p + pi in the cytoplasm. fructose-bisphosphatase (EC 3.1.3.11), no gene assigned.
- s7p -> gmhep7p in the cytoplasm. sedoheptulose 7-phosphate isomerase (EC 5.3.1.28), no gene assigned.
- atp + gmhep7p -> adp + gmhep17bp + h in the cytoplasm. D-glycero-D-manno-heptose 7-phosphate kinase, no gene assigned.
- gmhep17bp + h2o -> gmhep1p + pi in the cytoplasm. D-glycero-D-manno-heptose 1,7-bisphosphate phosphatase, no gene assigned.
- atp + gmhep1p + h -> adphep-DD + ppi in the cytoplasm. D-glycero-D-manno-hepose 1-phosphate adenyltransferase (EC 2.7.7.70), no gene assigned.
- adphep-DD -> adphep-LD in the cytoplasm. ADP-D-glycero-D-manno-heptose epimerase (EC 5.1.3.20), no gene assigned.
- adphep7p-LD + adphep-DD + adphep-LD + kdolipid4_PG1 + 2 udpg + udpgal -> 3 adp + core lps PG1 + 3 udp in the cytoplasm. Formation of lipidA and sugar core for PG1, no gene assigned.
- adphep7p-LD + adphep-DD + adphep-LD + kdolipid4_PG2 + 2 udpg + udpgal -> 3 adp + core lps PG2 + 3 udp in the cytoplasm. Formation of lipidA and sugar core for PG2, no gene assigned.
- adphep-LD + atp -> adp + adphep7p-LD + h in the cytoplasm. RFAC HP, no gene assigned.
- rhcys -> dhptd + hcys-L in the cytoplasm. S-ribosylhomocysteine cleavage enzyme (EC 4.4.1.21), no gene assigned.
- dhptd -> h2o + hmfurn in the cytoplasm. 4,5-dihydroxy-2,3-pentanedione cyclization (spontaneous), no gene assigned.
- c190cACP + glyc3p + myrsACP -> 2 ACP + pa_Hp in the cytoplasm. Phosphatidic acid synthase Hp specific, no gene assigned.
- ctp + h + pa_Hp <-> cdpdag_HP + ppi in the cytoplasm. CDP-Diacylglycerol synthetase Hp specific (EC 2.7.7.41), no gene assigned.
- cdpdag_HP + glyc3p <-> cmp + h + pgp_HP in the cytoplasm. Phosphatidylglycerol synthase Hp specific (EC 2.7.8.5), no gene assigned.
- h2o + pgp_HP -> pg_HP + pi in the cytoplasm. Phosphatidylglycerol phosphate phosphatase Hp specific (EC 3.1.3.27), no gene assigned.
- 2 pg_HP <-> clpn_HP + glyc in the cytoplasm. Cardiolipin Synthase (Hpi), no gene assigned.
- atp + glyc -> adp + glyc3p + h in the cytoplasm. glycerol kinase (EC 2.7.1.30), no gene assigned.
- ctp + glyc3p <-> cdpglyc + ppi in the cytoplasm. CTP:sn-glycerol-3-phosphate cytidylyltransferase, no gene assigned.
- cdpdag_HP + h2o -> cmp + 2 h + pa_Hp in the cytoplasm. CDP-Diacylglycerol pyrophosphatase Hp specific (EC 3.6.1.26), no gene assigned.
- 2 h + malACP + myrsACP + nadph -> 3hpalmACP + ACP + co2 + nadp in the cytoplasm. 3-hydroxy-palmetoyl-ACP synthesis, no gene assigned.
- actACP + 17 h + 5 malACP + 12 nadph -> 5 ACP + 5 co2 + 6 h2o + myrsACP + 12 nadp in the cytoplasm. Fatty acid biosynthesis (n-C14:0), no gene assigned.
- h2o + u3aga_HP -> ac + u3hga_PG in the cytoplasm. U3hgap1 production, no gene assigned.
- 15mpalmACP + u3hga_PG -> ACP + h + u23ga_PG1 in the cytoplasm. U23Ga1 production, no gene assigned.
- h2o + u23ga_PG1 -> 2 h + lipidX_PG1 + ump in the cytoplasm. LipidX1, no gene assigned.
- lipidX_PG1 + u2ga_PG2 -> 2 h + lipidA_PG1 + udp in the cytoplasm. LipidA1, no gene assigned.
- cmpkdo + lipidA_PG1 -> cmp + h + kdolipid4_PG1 in the cytoplasm. moat_PG1, no gene assigned.
- lipidX_PG1 + u2ga_PG1 -> 2 h + lipidA_PG2 + udp in the cytoplasm. LipidA2, no gene assigned.